Pathway figure: Integrated Genomic Analysis of the Ubiquitin Pathway across Cancer Types
Paper: Integrated Genomic Analysis of the Ubiquitin Pathway across Cancer Types. Zhongqi Ge, et al. Cell Rep. ;23(1):213-226.e3. PMC5916807, F7
Automatic matches of the figure's words to Homo sapiens gene names (unchecked): PTEN, APC, TP53, TERT, MYC, SKP2, RBX1, MDC1, CUL1, RNF8, RNF168, RAD18, BRCA1, BTRC, APC2, HERC2, CDC20, CDH1, CDC27, APCS

Caption: Somatic drivers identified for COCA2 subtypes (top) cause the expression-level changes of key UBQ and DUB genes in SCF complex, APC/C complex, and DNA damage response that underlie the aberrant activities of cell-cycle and DNA damage pathways (middle), thereby leading to poor patient survival of COCA2 subtypes (bottom). See also .
